Organism: Clostridium acetobutylicum ATCC 824
Source: RegPrecise 3
Regulator type: RNA regulatory element
Size: 9 genes in 6 operons
Method: comparative genomics reconstruction; positions are relative to the first gene's start codon

Regulated operons:
Operon metK
  Element: ACTCTTATCAAGAGA... at -179 (score 94.9)
  metK (CAC2856): S-adenosylmethionine synthetase (EC 2.5.1.6)
Operon metY
  Element: GGTCTTATCAAGAGA... at -224 (score 93.6)
  metY (CAC2783): O-acetylhomoserine sulfhydrylase (EC 2.5.1.49) / O-succinylhomoserine sulfhydrylase (EC 2.5.1.48)
Operon metI-metC
  Element: TCTTATCAAGAGTGA... at -177 (score 98.8)
  metI (CAC0390): Cystathionine gamma-synthase (EC 2.5.1.48)
  metC (CAC0391): Cystathionine beta-lyase (EC 4.4.1.8)
Operon metH
  Element: AATCTTATCAAGAGT... at -181 (score 88.6)
  metH (CAC0578): 5-methyltetrahydrofolate--homocysteine methyltransferase (EC 2.1.1.13)
Operon metA
  Element: TCTTATCAAGAAGGT... at -199 (score 83.8)
  metA (CAC1825): Homoserine O-succinyltransferase (EC 2.3.1.46)
Operon metN-metP-metQ
  Element: ACTTATCAAGAGAGG... at -182 (score 87.6)
  metN (CAC0984): Methionine ABC transporter ATP-binding protein
  metP (CAC0985): Methionine ABC transporter permease protein
  metQ (CAC0986): Methionine ABC transporter substrate-binding protein

Regulon: SAM regulon
Biological process: Methionine biosynthesis
Effector: S-adenosylmethionine
Regulator family: RF00162
Regulog: SAM - Clostridiaceae
